DERMATAN-L-IDURONATE (cpd26849) in ModelSEED biochemistry

formula C54H80N3O44R3, charge -2; SMILES *[NH2+][C@@H](CO[C@@H]1OC[C@@H](O[C@@H]2O[C@H](CO)[C@H](O)[C@H](O[C@@H]3O[C@H](CO)[C@H](O)[C@H](O[C@@H]4O[C@@H](C(=O)[O-])[C@@H](O[C@@H]5O[C@H](CO)[C@H](O)[C@H](O[C@@H]6O[C@@H](C(=O)[O-])[C@@H](O[C@@H]7O[C@H](CO)[C@H](O)[C@H](O[C@@H]8O[C@@H](C(=O)[O-])[C@@H](O*)[C@H](O)[C@H]8O)[C@H]7NC(C)=O)[C@H](O)[C@H]6O)[C@H]5NC(C)=O)[C@H](O)[C@H]4O)[C@H]3O)[C@H]2O)[C@H](O)[C@H]1O)C(*)=O

Synonyms: [dermatan]-alpha-L-iduronate; a 3-O-dermatan-L-seryl-[protein]; a [dermatan] containing alpha-L-iduronate; an alpha-L-iduronate in [dermatan]; dermatan-[core protein]

MetaCyc DERMATAN-L-IDURONATE

Formed in:
- Chondroitin-D-glucuronates <=> DERMATAN-L-IDURONATE (rxn19308, EC 5.1.3.19)
- H2O + Dermatan-sulfate-L-IdoA2S <=> Sulfate + H+ + DERMATAN-L-IDURONATE (rxn21957, EC 3.1.6.13)
- chondroitin-[core protein] <=> DERMATAN-L-IDURONATE (rxn59787)
Consumed in:
- H2O + DERMATAN-L-IDURONATE <=> IdoA + Dermatan-NacGal (rxn17991, EC 3.2.1.76)
- 3-phosphoadenylylsulfate + DERMATAN-L-IDURONATE <=> Adenosine 3-5-bisphosphate + H+ + Dermatan-sulfate-L-IdoA2S (rxn21948, EC 2.8.2.-)
- 3-phosphoadenylylsulfate + DERMATAN-L-IDURONATE <=> Adenosine 3-5-bisphosphate + H+ + Dermatan-NAcGal-4-sulfates (rxn60580)